N-Glycan biosynthesis in Streptomyces coelicolor A3(2)
Subsystem of Sco-GEM, a genome-scale metabolic model of Streptomyces coelicolor A3(2). It holds 1 reaction and 1 gene.
The model file names no subsystems; reactions are grouped by the subsystem or pathway that their identifiers have in BiGG, VMH, KEGG or MetaCyc, so a group may be only a fragment of its pathway.

- DOLICHOLP + GDP-D-mannose => Dolichyl phosphate D-mannose + GDP in the cytoplasm. dolichyl-phosphate mannose synthase;dolichol phosphate mannose synthase (EC 2.4.1.83), encoded by G_SCO1423 [SCO1423]. Rhea 21184; KEGG R01009; MetaNetX MNXR106788, MNXR115158.